Plausible in vivo effect of Chaperone-modulated mechanical stability of talin
Direct observation of chaperone-modulated talin mechanics with single-molecule resolution. Soham Chakraborty, et al. Commun Biol. 2022;5:307. PMC8979947, F9

Talin rod domains exhibit strong tension-dependent conformational changes which can further be modulated by both classes of chaperones: unfoldase and foldase. In the absence of chaperones, R3 unfolds at 10 pN force while it shifts to 15 pN or 7 pN, in the presence of foldase and unfoldase chaperones, respectively. This altered-mechanical stability could influence cellular physiology by tuning the downstream signaling pathways. Unfoldases such as Hsp70 and Hsp40 shift the folding dynamics of R3 domain towards the unfolded state, thereby, favoring the RIAM dissociation and vinculin interaction. Subsequently, this induces RhoA signaling, downstream MLC-2 activation, and thus, enhances the force generation at growing adhesion to facilitate cell migration. By contrast, foldase (DsbA) shifts the folding dynamics towards the folded state which subsequently promotes RIAM binding to the talin domains and localization in nascent adhesion. This negatively regulates the RhoA pathway which in turn abrogates MLC-2 activation, force generation, and cell migration.
